KEAP1–Nrf2-ARE pathway in constitutive condition and under oxidative stimuli
Nrf2 Signaling in Renal Cell Carcinoma: A Potential Candidate for the Development of Novel Therapeutic Strategies. Valentina Schiavoni, et al. Int J Mol Sci. 2024 Dec;25(24). PMC11675435, F2

KEAP1–Nrf2-ARE pathway in constitutive condition and under oxidative stimuli. Nrf2 is continuously produced: in constitutive conditions, it is retained in the cytoplasm by KEAP1, which promotes its degradation via the CUL3-RBX1 ubiquitin ligase complex; under oxidative stimuli, ROS modify KEAP1 cysteines, leading to Nrf2 translocation to the nucleus where it activates the expression of genes involved in the oxidant response. KEAP1: Kelch-like ECH-associated protein 1; Nrf2: nuclear factor-erythroid 2; ARE, antioxidant response elements; CUL3: cullin 3; RBX1: RING-box protein 1; NFE2L2: Nrf2 gene; Ub: ubiquitin; NQO1: NAD(P)H quinone oxidoreductase 1; GST: glutathione S-transferases; HO-1: heme oxygenase-1; TRX: thioredoxin; ROS: reactive oxygen species

Possible Homo sapiens genes, matched automatically to the figure's text: KEAP1, CUL3, RBX1
